MNXR174439: border disease virus NS3 endopeptidase

Reaction: an NS3-NS4A-NS4B-NS5A-NS5B-polyprotein (MNXM19443) = an NS3 polyprotein peptidase (MNXM19444) + an NS4A protein (MNXM19445) + an NS4B protein (MNXM19446) + an NS5A protein (MNXM19447) + an NS5B protein (MNXM19448)
Not balanced or not checked.
EC numbers: 3.4.21.113 (pestivirus NS3 polyprotein peptidase)

The same reaction in each source database:
- ModelSEED rxn18084 (border disease virus NS3 endopeptidase; 3.4.21.113-RXN.c; BDV NS3 endopeptidase; BVDV NS3 endopeptidase; CSFV NS3 endopeptidase; bovine viral diarrhea virus NS3 endopeptidase; classical swine fever virus NS3 endopeptidase; p80; pestivirus NS3 polyprotein peptidase): MONOMER-12970 = MONOMER-12971 + MONOMER-12972 + MONOMER-12973 + MONOMER-12974 + MONOMER-12975
